MNXR116641: RXN-11004.c

Reaction: alpha-CMBHC (MNXM10277) = 13-hydroxy-alpha-tocopherol (MNXM9688)
Not balanced or not checked.
Compounds:
- alpha-CMBHC (MNXM10277; chebi:193504), C19H28O4, charge 0, SMILES CC1=C(C)C2=C(CCC(C)(CCCC(C)C(=O)O)O2)C(C)=C1O
- 13-hydroxy-alpha-tocopherol (MNXM9688; chebi:84962), C29H50O3, charge 0, SMILES CC1=C(O)C(C)=C2CC[C@@](C)(CCC[C@H](C)CCC[C@H](C)CCCC(C)CO)OC2=C1C

The same reaction in each source database:
- MetaCyc RXN-11004: 13'-hydroxy-alpha-tocopherol => 5'-alpha-carboxylmethylbutylhydroxychroman
- ModelSEED rxn21304 (RXN-11004.c): 13'-OH-alpha-tocopherol = 5'-alpha-CMBHC
